Ligand: BW 245C
Type: synthetic organic

Targets:
1. DP1 receptor [Ptgdr] (agonist, full agonist; pKi 7.8; rat; PMID 10448933)
2. DP1 receptor [PTGDR] (agonist, full agonist, selective; pKi 8.4-9.4; human; PMID 10448933, 7642548, 9579725)
3. DP1 receptor [Ptgdr] (agonist, full agonist; pKi 6.6; mouse; PMID 9313928)